Kinetic measurements of one enzymatic reaction
Homo sapiens: chymase (EC 3.4.21.39), CMA1 (P23946). Source: Multiple Determinants for theH igh Substrate Specificity of an Angiotensin II-forming Chymase from the Human Heart (PMID 1918036).
  forward direction; tissue heart; rate law Michaelis-Menten; recombinant; pH 8, 37 °C; Km(Angiotensin I) 0.00035 ± 6e-05 M, concentration(Angiotensin I) 1e-05 to 0.0007 M, kcat 230 ± 10 s^-1, concentration(unknown compound) 1.08e-10 to 2.165e-09 M, kcat/Km(Angiotensin I) 6.6e+05 M^-1 s^-1

Reaction: H2O + Angiotensin I <-> Angiotensin II + His-Val (SABIO-RK)
MetaNetX Reaction: MNXR130913